Signaling pathways induced and inhibited by ACE
Areca catechu L. Extract Inhibits Colorectal Cancer Tumor Growth by Modulating Cell Apoptosis and Autophagy. Meng-Hsiu Tsai, et al. Curr Issues Mol Biol. 2025 Feb;47(2). PMC11854706, F6

Signaling pathways induced and inhibited by ACE. Based on the results of the KEGG signaling pathway, we found that ACE inhibits survival, the cell cycle, cell proliferation, and cell migration by suppressing the Wnt, PI3K/AKT, and MAPK signaling pathways. At the same time, it induces ROS generation and promotes apoptosis through the caspase signaling pathway. The red border indicates a TMP fold change greater than 2, while the green border indicates a TMP fold change of less than 0.5

Automatic matches of the figure's words to Homo sapiens gene names (unchecked): CTNNB1, EGFR, GSK3B, KRAS, PIK3CA, PIK3R1, AXIN1, AXIN2, RAC1, APC, ACE, PTEN, TNF, TRADD, AKT1, FADD, BAD, CASP8, CASP10, PARD3, PARD6G, PARD6B, PARD6A, CASP3, CASP7, BCL2, CCND1, CCND2, CCND3, CYCS, APAF1, CASP9
